Organism: Bacteroides fragilis (strain ATCC 25285 / DSM 2151 / CCUG 4856 / JCM 11019 / LMG 10263 / NCTC 9343 / Onslow / VPI 2553 / EN-2)

Sub-pathway: O-acetyl-L-homoserine from L-homoserine
Step 1 of 1: Homoserine O-acetyltransferase, gene metAA (BF0548), UniProt Q5LHS7, EC 2.3.1.31
  L-homoserine + acetyl-CoA = O-acetyl-L-homoserine + CoA [RHEA:13701] PMID:28581482
  Location: Cytoplasm
  Function: Transfers an acetyl group from acetyl-CoA to L-homoserine, forming acetyl-L-homoserine.
  Evidence for the pathway: by sequence model

Pathway: L-methionine biosynthesis via de novo pathway (amino-acid biosynthesis) in Bacteroides fragilis (strain ATCC 25285 / DSM 2151 / CCUG 4856 / JCM 11019 / LMG 10263 / NCTC 9343 / Onslow / VPI 2553 / EN-2).
